Type: complex
Organism: Homo sapiens

Curated causal relations that act on it:
- CASP2 (Caspase-2) is a component of [this complex].
  Evidence (PMID 20158568; Homo sapiens): The PIDDosome consists of the proteins PIDD, RAIDD and caspase-2.
- CRADD (Death domain-containing protein CRADD) is a component of [this complex].
  Evidence (PMID 20158568; Homo sapiens): The PIDDosome consists of the proteins PIDD, RAIDD and caspase-2.
- PIDD1 (p53-induced death domain-containing protein 1) is a component of [this complex].
  Evidence (PMID 20158568; Homo sapiens): The PIDDosome consists of the proteins PIDD, RAIDD and caspase-2.

Regulated entity: Caspase-2 PIDDosome
Identifier: SIGNOR-C292
Members: CASP2, CRADD, PIDD1